Cell Survival Signalling through PPARD and Arachidonic Acid Metabolites in Neuroblastoma.
Cell Survival Signalling through PPARδ and Arachidonic Acid Metabolites in Neuroblastoma. Emma Bell, et al. PLoS One. 2013;8(7):e68859. PMC3706415, Figure 7

(A) ATRA cell-survival signalling is proposed to be mediated through PLA2-dependent AA release and metabolism to lipoxygenase products such as 5-oxo-ETE, which activate PPARδ1 to promote expression of survival genes. We suggest that the expression of inhibitory PPARδ2 transcripts is suppressed when this pathway is activated. (B) When the PLA2/5-LO/PPARδ pathway is inhibited, we propose that the expression of genes facilitating cell survival is prevented, a process facilitated by up-regulation of PPARδ2 and PPARδ2-mediated suppression, allowing the expression of either stress-induced or RAR-induced (or both) death genes to predominate and drive cell death.

Text mining of the figure suggests these Homo sapiens genes: PLA2G4C, PLA2G1B, PLA2G2E, PLA2G2A, PLA2G2C, PLA2G6, PLA2G12B, PLA2G3, PLA2G4A, RARG, RARA, RARB, PLA2G12A, PLA2G7, PLA2G4D, PLA2G10, PLA2G2F, PLA2G2D, PLA2G5
